iCBG21FR (BioModels MODEL2102050001): G cgb03018
Organism: Corynebacterium glutamicum ATCC 13032
7 reactions and 9 genes.

1. Deoxyadenylate kinase, EC 2.7.4.3, 2.7.4.13, 2.7.4.11
   ATP + DAMP <=> ADP + DADP  (cytosol)
   Genes: lcl_NC_006958_1_prot_WP_003855284_1_2947

2. Dihydroneopterin triphosphate pyrophosphatase, EC 3.6.1.67
   2-Amino-4-hydroxy-6-(erythro-1,2,3-trihydroxypropyl)dihydropteridine triphosphate + H2O => Dihydroneopterin monophosphate + Diphosphate + H+  (cytosol)
   Genes: lcl_NC_006958_1_prot_WP_003854931_1_1118 or lcl_NC_006958_1_prot_WP_011013953_1_869 or lcl_NC_006958_1_prot_WP_011015537_1_2842

3. Dihydroneopterin monophosphate dephosphorylase, EC 3.6.1.-
   Dihydroneopterin monophosphate + H2O => Dihydroneopterin + Phosphate  (cytosol)
   Genes: lcl_NC_006958_1_prot_WP_011013953_1_869 or lcl_NC_006958_1_prot_WP_011015537_1_2842

4. Enolase, EC 4.2.1.11
   D-Glycerate 2-phosphate <=> H2O + Phosphoenolpyruvate  (cytosol)
   Genes: lcl_NC_006958_1_prot_WP_003856756_1_947

5. Nucleoside-triphosphatase (ATP), EC 3.6.4.13, 3.6.3.44, 3.6.4.12, 3.6.3.43, 3.6.4.11, 3.6.3.42, 3.6.4.10, 3.6.3.49, 3.6.3.48, 3.6.3.47, 3.6.3.46, 3.6.3.52, 3.6.3.51, 3.6.3.50, 3.6.3.12, 3.6.4.1, 3.6.3.11, 3.6.4.2, 3.6.3.10, 3.6.3.54, 3.6.4.3, 3.6.3.53, 3.6.4.4, 3.6.3.16, 3.6.4.5, 3.6.3.15, 3.6.4.6, 3.6.3.14, 3.6.4.7, 3.6.4.8, 3.6.4.9, 3.6.3.19, 3.6.3.18, 3.6.3.17, 3.6.3.23, 3.6.3.22, 3.6.3.21, 3.6.3.20, 3.6.3.27, 3.6.3.26, 3.6.3.25, 3.6.3.24, 3.6.3.29, 3.6.3.28, 3.6.3.30, 3.6.3.2, 3.6.3.34, 3.6.1.5, 3.6.3.3, 3.6.3.33, 3.6.3.32, 3.6.3.4, 3.6.3.31, 3.6.3.5, 3.6.1.8, 3.6.3.38, 3.6.3.6, 3.6.3.37, 3.6.3.7, 3.6.3.36, 3.6.3.8, 3.6.3.35, 3.6.3.9, 3.6.1.15, 3.6.3.39, 3.6.3.41, 3.6.3.40, 3.6.1.3, 3.6.3.1
   ATP + H2O => H+ + ADP + Phosphate  (cytosol)
   Genes: lcl_NC_006958_1_prot_WP_003860004_1_1456 or lcl_NC_006958_1_prot_WP_003863555_1_738 or lcl_NC_006958_1_prot_WP_011015390_1_2673

6. PPK2r
   ATP + Diphosphate => Inorganic triphosphate + ADP  (cytosol)
   Genes: lcl_NC_006958_1_prot_WP_011013972_1_890

7. PPKr
   ATP + Phosphate => ADP + Diphosphate  (cytosol)
   Genes: lcl_NC_006958_1_prot_WP_011013972_1_890

Genes: lcl_NC_006958_1_prot_WP_003855284_1_2947, lcl_NC_006958_1_prot_WP_011013953_1_869, lcl_NC_006958_1_prot_WP_011015537_1_2842, lcl_NC_006958_1_prot_WP_003854931_1_1118, lcl_NC_006958_1_prot_WP_003856756_1_947, lcl_NC_006958_1_prot_WP_003860004_1_1456, lcl_NC_006958_1_prot_WP_003863555_1_738, lcl_NC_006958_1_prot_WP_011015390_1_2673, lcl_NC_006958_1_prot_WP_011013972_1_890